Pathway: CTP biosynthesis via de novo pathway
Organism: Halorhodospira halophila (strain DSM 244 / SL1) (Ectothiorhodospira halophila (strain DSM 244 / SL1))

Class: Pyrimidine metabolism

Sub-pathway: UDP from UMP (UMPK route)
Step 1 of 1: Uridylate kinase, gene pyrH (Hhal_1464), UniProt A1WX19, EC 2.7.4.22
  UMP + ATP = UDP + ADP [RHEA:24400]
  Regulation: Inhibited by UTP.
  Location: Cytoplasm
  Evidence for the pathway: by sequence model

Sub-pathway: CTP from UDP
Step 2 of 2: CTP synthase, gene pyrG (Hhal_1439), UniProt A1WWZ4, EC 6.3.4.2
  UTP + L-glutamine + ATP + H2O = CTP + L-glutamate + ADP + phosphate + 2 H(+) [RHEA:26426]
  L-glutamine + H2O = L-glutamate + NH4(+) [RHEA:15889]
  UTP + NH4(+) + ATP = CTP + ADP + phosphate + 2 H(+) [RHEA:16597]
  Regulation: Allosterically activated by GTP, when glutamine is the substrate; GTP has no effect on the reaction when ammonia is the substrate. The allosteric effector GTP functions by stabilizing the protein conformation that binds the tetrahedral intermediate(s) formed during glutamine hydrolysis. Inhibited by the product CTP, via allosteric rather than competitive inhibition.
  Function: Catalyzes the ATP-dependent amination of UTP to CTP with either L-glutamine or ammonia as the source of nitrogen. Regulates intracellular CTP levels through interactions with the four ribonucleotide triphosphates.
  Evidence for the pathway: by sequence model
